adaA to adaB operon
Bacillus subtilis 168, SubtiWiki

Genes in order:
1. adaA (BSU_01810): trigger enzyme
2. adaB (BSU_01820): O6-methylguanine-DNA methyltransferase

Activated by: adaA
Sigma factor: sigA
